EC 6.2.1.46: L-allo-isoleucine-holo-[CmaA peptidyl-carrier protein] ligase (BRENDA)
Reaction: ATP + L-allo-isoleucine + holo-[CmaA peptidyl-carrier protein] = AMP + diphosphate + L-allo-isoleucyl-S-[CmaA peptidyl-carrier protein]
Class: Ligases > Forming carbon-sulfur bonds > Acid-thiol ligases
Synonyms: CmaA, CmaE, L-allo-isoleucine:holo-[CmaA peptidyl-carrier protein] ligase

Protein:
- Pseudomonas syringae [Strieter 2007, Vaillancourt 2005]
- CmaA (Q6TNA5); Pseudomonas syringae, Pseudomonas syringae pv. glycinea PG4180 [Couch 2004]

Natural substrates and products:
- ATP + L-allo-isoleucine + [CmaA -protein-T-domain]-4'-phosphopantetheine -> AMP + diphosphate + S-L-allo-isoleucyl-[CmaA-protein-T-domain]-4'-phosphopantetheine (the didomain protein contains an adenylation domain (A domain) and a thiolation domain (T domain). It catalyzes the adenylation of L-allo-isoleucine and the attachment of L-allo-isoleucine to the CmaA T domain. The enzyme-bound L-allo-isoleucine serves as the substrate for the later stages of the biosdynthesis of the toxin coronatine. This toxin mimics the plant hormone jasmonic acid isoleucine and promotes opening of stomata for bacterial entry, bacterial growth in the apoplast, systemic susceptibility, and disease); Pseudomonas syringae, Pseudomonas syringae pv. glycinea PG4180 [Couch 2004]
- ATP + L-allo-isoleucine + holo-[CmaA peptidyl-carrier protein] <=> AMP + diphosphate + L-allo-isoleucyl-S-[CmaA peptidyl-carrier protein] (during the biosynthesis of the cyclopropyl amino acid coronamic acid from L-allo-Ile by the phytotoxic Pseudomonas syringae, the aminoacyl group covalently attached to the pantetheinyl arm of CmaA is shuttled to the HS-pantetheinyl arm of the protein CmaD by the aminoacyltransferase CmaE, reversible shuttling process); Pseudomonas syringae [Strieter 2007]

Substrates and products:
- aminoacylated-S-CmaE will transfer the L-Val moiety to the HS-pantetheinyl arm of other T domains, including CytC2, BarA, and ArfA C2-A2-T2 but not to free HS-pantetheine. CmaD can be loaded with other amino acids, for example, L-Leu and L-Thr, by the action of heterologous donor T domains containing alternative aminoacyl groups. Additionally, CmaE is able to accept L-Phe as a substrate when presented on CmaD and is able to load this aminoacyl moiety onto heterologous T domains; Pseudomonas syringae [Strieter 2007]
- ATP + L-allo-isoleucine + [CmaA-protein-T-domain]-4'-phosphopantetheine -> AMP + diphosphate + S-L-allo-isoleucyl-[CmaA-protein-T-domain]-4'-phosphopantetheine (the enzyme catalyzes the adenylation of L-isoleucine, L-leucine and L-valine with about 40% of the activity compared to L-allo-isoleucine); Pseudomonas syringae, Pseudomonas syringae pv. glycinea PG4180 [Couch 2004]
- ATP + L-allo-isoleucine + holo-[CmaA peptidyl-carrier protein] <=> AMP + diphosphate + L-allo-isoleucyl-S-[CmaA peptidyl-carrier protein] (CmaE will only recognize deacylated CmaA for initial complexation. The aminoacyl group becomes covalently attached to the active site Cys of CmaE and can then be transferred out to the holo pantetheinylated form of CmaD, reversible shuttling process); Pseudomonas syringae [Strieter 2007]
- ATP + L-isoleucine + [CmaA-protein-T-domain]-4'-phosphopantetheine -> AMP + diphosphate + S-L-isoleucyl-[CmaA-protein-T-domain]-4'-phosphopantetheine (the enzyme catalyzes the adenylation of L-isoleucine, L-leucine and L-valine with about 40% of the activity compared to L-allo-isoleucine); Pseudomonas syringae, Pseudomonas syringae pv. glycinea PG4180 [Couch 2004]
- ATP + L-leucine + [CmaA-protein-T-domain]-4'-phosphopantetheine -> AMP + diphosphate + S-L-leucyl-[CmaA-protein-T-domain]-4'-phosphopantetheine (the enzyme catalyzes the adenylation of L-isoleucine, L-leucine and L-valine with about 40% of the activity compared to L-allo-isoleucine); Pseudomonas syringae, Pseudomonas syringae pv. glycinea PG4180 [Couch 2004]
- ATP + L-valine + [CmaA-protein-T-domain]-4'-phosphopantetheine -> AMP + diphosphate + S-L-valyl-[CmaA-protein-T-domain]-4'-phosphopantetheine (the enzyme catalyzes the adenylation of L-isoleucine, L-leucine and L-valine with about 40% of the activity compared to L-allo-isoleucine); Pseudomonas syringae, Pseudomonas syringae pv. glycinea PG4180 [Couch 2004]

Cofactors:
- ATP; Pseudomonas syringae [Strieter 2007]

Metals and ions:
- Mg2+ (required); Pseudomonas syringae [Strieter 2007]

KM:
- 0.04 mM for L-allo-isoleucine (pH 7.5, 25°C, the assay measures the release of diphosphate by means of a coupled enzyme system in which diphosphate drives the reduction of NAD+ to NADH); Pseudomonas syringae [Couch 2004]
- 0.5 mM for L-isoleucine (pH 7.5, 25°C, the assay measures the release of diphosphate by means of a coupled enzyme system in which diphosphate drives the reduction of NAD+ to NADH); Pseudomonas syringae [Couch 2004]
- 1.2 mM for L-valine (pH 7.5, 25°C, the assay measures the release of diphosphate by means of a coupled enzyme system in which diphosphate drives the reduction of NAD+ to NADH); Pseudomonas syringae [Couch 2004]
- 1.5 mM for L-leucine (pH 7.5, 25°C, the assay measures the release of diphosphate by means of a coupled enzyme system in which diphosphate drives the reduction of NAD+ to NADH); Pseudomonas syringae [Couch 2004]

kcat:
- 0.0015 s-1 for L-allo-isoleucine (pH 7.5, 25°C, the assay measures the release of diphosphate by means of a coupled enzyme system in which diphosphate drives the reduction of NAD+ to NADH); Pseudomonas syringae [Couch 2004]
- 0.012 s-1 for L-isoleucine (pH 7.5, 25°C, the assay measures the release of diphosphate by means of a coupled enzyme system in which diphosphate drives the reduction of NAD+ to NADH); Pseudomonas syringae [Couch 2004]
- 0.023 s-1 for L-valine (pH 7.5, 25°C, the assay measures the release of diphosphate by means of a coupled enzyme system in which diphosphate drives the reduction of NAD+ to NADH); Pseudomonas syringae [Couch 2004]
- 0.03 s-1 for L-leucine (pH 7.5, 25°C, the assay measures the release of diphosphate by means of a coupled enzyme system in which diphosphate drives the reduction of NAD+ to NADH); Pseudomonas syringae [Couch 2004]

kcat/KM:
- 0.019 mM-1 s-1 for L-valine (pH 7.5, 25°C, the assay measures the release of diphosphate by means of a coupled enzyme system in which diphosphate drives the reduction of NAD+ to NADH); Pseudomonas syringae [Couch 2004]
- 0.02 mM-1 s-1 for L-leucine (pH 7.5, 25°C, the assay measures the release of diphosphate by means of a coupled enzyme system in which diphosphate drives the reduction of NAD+ to NADH); Pseudomonas syringae [Couch 2004]
- 0.024 mM-1 s-1 for L-isoleucine (pH 7.5, 25°C, the assay measures the release of diphosphate by means of a coupled enzyme system in which diphosphate drives the reduction of NAD+ to NADH); Pseudomonas syringae [Couch 2004]
- 0.0375 mM-1 s-1 for L-allo-isoleucine (pH 7.5, 25°C, the assay measures the release of diphosphate by means of a coupled enzyme system in which diphosphate drives the reduction of NAD+ to NADH); Pseudomonas syringae [Couch 2004]

Function:
- physiological function (the enzyme is involved in the biosynthesis of the toxin coronatine. This toxin mimics the plant hormone jasmonic acid isoleucine and promotes opening of stomata for bacterial entry, bacterial growth in the apoplast, systemic susceptibility, and disease symptoms); Pseudomonas syringae [Couch 2004, Vaillancourt 2005]
- physiological function (the transferase shuttles aminoacyl groups between carrier protein domains in the coronamic acid biosynthetic pathway, overview); Pseudomonas syringae [Strieter 2007]

Subunits:
- dimer; Pseudomonas syringae [Couch 2004]

pH optimum:
- 7.5 (assay at); Pseudomonas syringae [Couch 2004]

Temperature optimum:
- 25 °C (assay at); Pseudomonas syringae [Couch 2004]

Cloning:
- expressed in Pseudomonas syringae pv. syringae FF5 as a FLAG-tagged protein; Pseudomonas syringae [Couch 2004]
- expression in Escherichia coli; Pseudomonas syringae [Vaillancourt 2005]

Purification:
- recombinant His-tagged enzyme; Pseudomonas syringae [Vaillancourt 2005]

Names used:
- CmaA; Pseudomonas syringae [Couch 2004, Vaillancourt 2005]
- CmaE; Pseudomonas syringae [Strieter 2007]

References:
[Strieter 2007] Strieter, E.R.; Vaillancourt, F.H.; Walsh, C.T. CmaE: a transferase shuttling aminoacyl groups between carrier protein domains in the coronamic acid biosynthetic pathway (2007), Biochemistry, 46, 7549-7557.
[Couch 2004] Couch, R.; O'Connor, S.E.; Seidle, H.; Walsh, C.T.; Parry, R. Characterization of CmaA, an adenylation-thiolation didomain enzyme involved in the biosynthesis of coronatine (2004), J. Bacteriol., 186, 35-42.
[Vaillancourt 2005] Vaillancourt, F.H.; Yeh, E.; Vosburg, D.A.; O'Connor, S.E.; Walsh, C.T. Cryptic chlorination by a non-haem iron enzyme during cyclopropyl amino acid biosynthesis (2005), Nature, 436, 1191-1194.